Pathway figure: Regulatory role of AHR in programmed cell death
Paper: Reimagining AHR in Cancer: From Environmental Sensor to Novel Immunomodulatory Therapeutic Target. Yuanhao Peng, et al. Int J Biol Sci. 2026;22(11). PMC13282741, F4
Text mining of the figure suggests these Homo sapiens genes: SLC7A11, ALDH1A3, AHR, NLRP3, GPX4, POR, CASP1, GSDMD, BRAF

Caption: Regulatory role of AHR in programmed cell death. AHR differentially modulates ferroptosis, apoptosis, and pyroptosis across cell types. The AHR-CYP-ROS signaling axis represents a common pathway in these processes. Transcriptional activation of CYP enzymes by AHR leads to O2- release during catalytic cycles, inducing oxidative stress imbalance and triggering cell death execution programs. This image was created using BioRender.com
